Automatic matches of the figure's words to Homo sapiens gene names (unchecked): MAPK9, MAPK10, MAPK13, MAPK1, MAPK3, ATF2, REL, MAPK11, FOSB, FOSL2, CREM, CREB5, MAPK12, RELA, CREB3L1, MAPK14, MAPK8, CREB1, NFKB2, NFKB1, CREB3, CREB3L4, ATF1, CREB3L2, CREB3L3, RELB, JUNB, JUND, TLR4, JUN, IRF6, ITGB1, FOSL1, ICAM1, FOS

Caption: In summary, lancemaside A was able to suppress various inflammatory responses that are managed by macrophages and monocytes. This compound inhibited the release of NO, the expression of iNOS, the upregulation of CD80, the induction of morphological changes, and the increases in phagocytic activity, ROS generation, and cell-cell and cell-FN adhesion by suppressing the activity of IKK and p65/NF-κB, as summarized in . Taken together, our findings strongly suggest that the anti-inflammatory mechanism of lancemaside A involves the suppression of the cellular responses of macrophages and monocytes by blocking redox activation and the IKK/NF-κB pathway. Based on our data and previous reports, we also propose that lancemaside A can be further developed as the first anti-inflammatory drug prepared from Codonopsis lanceolata. Therefore, our future studies will focus on examining this possibility.
Paper: Lancemaside A from Codonopsis lanceolata Modulates the Inflammatory Responses Mediated by Monocytes and Macrophages. Eunji Kim, et al. Mediators Inflamm. 2014;2014:405158. PMC3981472, F8
Pathway figure: In summary, lancemaside A was able to suppress various inflammatory responses that are managed by macrophages and monocytes
